Methionine Metabolism (SMP0002439, PW002549)

Organism: Arabidopsis thaliana
Category: Metabolite Pathway / Metabolic

Description
The methionine metabolism starts from aspartate-produced homoserine. Homoserine reacts with HSK resulting in the release of O-phospho-L-homoserine. The latter compound interacts with cysteine through CGS resulting in the release of phosphate and cystathionine. The latter compound reacts with COI3 resulting in the release of 2-aminoprop-2-enoate, hydrogen ion and homocysteine. Homocysteine can react with S-adenosyl-L-methionine through a HMT protein complex resulting in the release of methionine. Methionine can be used to generate S-adenosyl-L-methionine or it can generate oxobutanoate

Steps
1. Adenosine triphosphate + L-Aspartic acid => L-Aspartyl-4-phosphate + Adenosine diphosphate; catalysed by Aspartokinase, chloroplastic (AK3, AK-HSDH II, AK-HSDH I, AK-LYS1, CARAB-AK-LYS); EC 2.7.2.4,1.1.1.3; in Chloroplast
2. Hydrogen Ion + L-Aspartyl-4-phosphate + NADPH => Phosphate + L-Aspartate-semialdehyde + NADP; catalysed by Aspartate semialdehyde dehydrogenase (AT1G14810); in Chloroplast
3. Hydrogen Ion + L-Aspartate-semialdehyde + NADPH => NADP + L-Homoserine; catalysed by Aspartokinase, chloroplastic (AK3, AK-HSDH II, AK-HSDH I, AK-LYS1, CARAB-AK-LYS); in Chloroplast
4. Adenosine triphosphate + L-Homoserine => Hydrogen Ion + O-Phosphohomoserine + Adenosine diphosphate; catalysed by Homoserine kinase (HSK); EC 2.7.1.39; in Chloroplast
5. L-Cysteine + O-Phosphohomoserine => Phosphate + L-Cystathionine; catalysed by Cystathionine gamma-synthase 1, chloroplastic (MTO1); EC 2.5.1.48; in Chloroplast
6. L-Cystathionine => Hydrogen Ion + Homocysteine + 2-aminoprop-2-enoate; catalysed by Cystine lyase CORI3 (CORI3); EC 4.4.1.-; in Chloroplast
7. S-Adenosylmethionine + Homocysteine => Hydrogen Ion + L-Methionine; catalysed by Homocysteine S-methyltransferase (HMT-1, HMT2); in Cytosol
8. L-Methionine => (2Z)-2-aminobut-2-enoate + Hydrogen Ion + Methanethiol; catalysed by Methionine gamma-lyase (MGL); EC 4.4.1.11; in Cytosol
9. (2Z)-2-aminobut-2-enoate => 2-iminobutanoate; spontaneous; in Cytosol
10. 2-iminobutanoate + Hydrogen Ion + Water => 2-Ketobutyric acid + Ammonium; spontaneous; in Cytosol
11. Adenosine triphosphate + L-Methionine + Water => Phosphate + Pyrophosphate + S-Adenosylmethionine; catalysed by S-adenosylmethionine synthase 1 (SAM1); EC 2.5.1.6; in Cytosol
12. Homocysteine + S-Adenosylmethionine => S-Adenosylhomocysteine + Hydrogen Ion + L-Methionine; catalysed by Homocysteine S-methyltransferase (HMT-1, HMT2); EC 2.1.1.10

Proteins
Aspartate semialdehyde dehydrogenase (AT1G14810, Q8VYI4); Aspartokinase 2, chloroplastic (CARAB-AK-LYS, O23653); Aspartokinase 1, chloroplastic (AK-LYS1, Q9LYU8); Aspartokinase 3, chloroplastic (AK3, Q9S702); Bifunctional aspartokinase/homoserine dehydrogenase 2, chloroplastic (AK-HSDH II, O81852); Bifunctional aspartokinase/homoserine dehydrogenase 1, chloroplastic (AK-HSDH I, Q9SA18); Cystine lyase CORI3 (CORI3, Q9SUR6); Cystathionine gamma-synthase 1, chloroplastic (MTO1, P55217); Homoserine kinase (HSK, Q8L7R2); S-adenosylmethionine synthase 1 (SAM1, P10659); Methionine gamma-lyase (MGL, Q9SGU9); Homocysteine S-methyltransferase 2 (HMT2, Q9M1W4); Homocysteine S-methyltransferase 1 (HMT-1, Q9SDL7)

Metabolites
(2Z)-2-aminobut-2-enoate; 2-Ketobutyric acid; 2-aminoprop-2-enoate; 2-iminobutanoate; Adenosine diphosphate; Adenosine triphosphate; Ammonium; Homocysteine; Hydrogen Ion; L-Aspartate-semialdehyde; L-Aspartic acid; L-Aspartyl-4-phosphate; L-Cystathionine; L-Cysteine; L-Homoserine; L-Methionine; Methanethiol; NADP; NADPH; O-Phosphohomoserine; Phosphate; Pyrophosphate; S-Adenosylhomocysteine; S-Adenosylmethionine; Water

References
PMID 16216875, PMID 9207839, PMID 22303247, PMID 11788756, PMID 10747987, PMID 9531508, PMID 12525491, PMID 15703056, PMID 10562426, PMID 8973544, PMID 17030798, PMID 11130712, PMID 27862469, PMID 11812230